NKX6-3 (NK6 homeobox 3)
Homo sapiens, CollecTRI2

Regulator class: DNA-binding transcription factor
Content: signed links from curated resources and from text mining of abstracts (ExTRI2); counts in brackets are statements of an increase or a decrease

Activated targets (13):
- TP53 (tumor protein p53): ExTRI2; PMID 30514953
- GKN1 (gastrokine 1): ExTRI2, GOA, SIGNOR (5 up, 0 down); PMID 26314965, 31322194
- RPA1 (replication protein A1): ExTRI2; PMID 34893582
- SOX2 (SRY-box transcription factor 2): ExTRI2; PMID 26743476, 26314965
- BAK1 (BCL2 antagonist/killer 1): GOA; PMID 26314965
- BNIP3 (BCL2 interacting protein 3): GOA; PMID 26314965
- MUC5AC (mucin 5AC, oligomeric mucus/gel-forming): ExTRI2; PMID 26314965
- HACE1 (HECT domain and ankyrin repeat containing E3 ubiquitin protein ligase 1): ExTRI2; PMID 28584243
- TWSG1 (twisted gastrulation BMP signaling modulator 1): ExTRI2; PMID 26743476
- PDCD4 (programmed cell death 4): GOA; PMID 26314965
- CDT1 (chromatin licensing and DNA replication factor 1): ExTRI2; PMID 34893582
- BBC3 (BCL2 binding component 3): GOA; PMID 26314965
- CDH1 (cadherin 1): ExTRI2; PMID 30514953

Repressed targets (17):
- AICDA (activation induced cytidine deaminase): ExTRI2 (0 up, 2 down); PMID 30514953
- APOE (apolipoprotein E): ExTRI2; PMID 30686901
- APP (amyloid beta precursor protein): ExTRI2; PMID 30686901
- BACE1 (beta-secretase 1): ExTRI2; PMID 30686901
- BCL2 (BCL2 apoptosis regulator): GOA
- BCL3 (BCL3 transcription coactivator): GOA
- CBFB (core-binding factor subunit beta): ExTRI2; PMID 30514953
- CDX2 (caudal type homeobox 2): ExTRI2; PMID 26743476, 26314965
- CTNNB1 (catenin beta 1): ExTRI2; PMID 27333045
- DNMT1 (DNA methyltransferase 1): ExTRI2 (0 up, 4 down); PMID 28584243
- HMGB1 (high mobility group box 1): ExTRI2; PMID 30686901
- LDLR (low density lipoprotein receptor): ExTRI2; PMID 30686901
- MCL1 (MCL1 apoptosis regulator, BCL2 family member): GOA
- MDM2 (MDM2 proto-oncogene): GOA
- MUC2 (mucin 2, oligomeric mucus/gel-forming): ExTRI2; PMID 26314965
- NCSTN (nicastrin): ExTRI2; PMID 30686901
- PTGS2 (prostaglandin-endoperoxide synthase 2): ExTRI2; PMID 30686901
